# P1b-P1b:O2b+*-*+O2c:C6a+O1c+O1c-C6a+O1c+O1c
KEGG reaction class RC02974 (atom-type changes at the reaction centre, the different atoms and the matched atoms)

Substrate-product pairs:
* 1-Carboxyvinyl carboxyphosphonate / Phosphonoformyl-CMP

Reactions:
* Phosphonoformyl-CMP + 3-Phospho-D-glycerate <=> 1-Carboxyvinyl carboxyphosphonate + CMP + Orthophosphate (R08887)

Pathways:
* Phosphonate and phosphinate metabolism (rn00440)
* Biosynthesis of secondary metabolites (rn01110)
